# phospholipase C / alpha-toxin
KEGG ortholog K16619
Symbol: plc, cpa
EC: 3.1.4.3

Reactions catalysed:
Phosphatidylcholine + H2O <=> 1,2-Diacyl-sn-glycerol + Choline phosphate (R01312)
Phosphatidylglycerol + H2O <=> 1,2-Diacyl-sn-glycerol + sn-Glycerol 3-phosphate (R02027)
Phosphatidylethanolamine + H2O <=> 1,2-Diacyl-sn-glycerol + Ethanolamine phosphate (R02052)
1-Phosphatidyl-D-myo-inositol + H2O <=> Inositol 1-phosphate + 1,2-Diacyl-sn-glycerol (R03332)
O-1-Alk-1-enyl-2-acyl-sn-glycero-3-phosphoethanolamine + H2O <=> 1-Alkenyl-2-acylglycerol + Ethanolamine phosphate (R07381)

Pathways:
Inositol phosphate metabolism (map00562)
Glycerophospholipid metabolism (map00564)
Ether lipid metabolism (map00565)
Metabolic pathways (map01100)
Biosynthesis of secondary metabolites (map01110)
Quorum sensing (map02024)

Functional classification:
KEGG Orthology (KO) > Brite Hierarchies > Protein families: signaling and cellular processes > Bacterial toxins
Enzymes > 3. Hydrolases > 3.1  Acting on ester bonds > 3.1.4  Phosphoric-diester hydrolases > 3.1.4.3  phospholipase C
Bacterial toxins > Type II toxins: Membrane damaging toxins > Toxins that enzymatically damage the membrane

Cross-references:
COG: COG3511
GO: 0004629

References:
Saint-Joanis B et al. Gene cloning shows the alpha-toxin of Clostridium perfringens to contain both sphingomyelinase and lecithinase activities. Mol Gen Genet 219:453-60 (1989) PMID:2560137
Popoff MR and Bouvet P. Clostridial toxins. Future Microbiol 4:1021-64 (2009) doi:10.2217/fmb.09.72
